Category: Major depression, single episode
Organism: Homo sapiens
Source: DisGeNet, disease

Members (9):
- DRD2, HSPA1A, HSPA1B, HSPA1L, HTR1A, HTR2A, KYAT3, S100A10, TPH1